MNXR185565: reaction in the MetaNetX namespace

Reaction: D-mannose = beta-D-mannose
Mass and charge balanced.
Compounds:
- D-mannose (MNXM1364107; chebi:4208), C6H12O6, charge 0, SMILES OC[C@H]1OC(O)[C@@H](O)[C@@H](O)[C@@H]1O
- beta-D-mannose (MNXM731842; chebi:28563), C6H12O6, charge 0, SMILES OC[C@H]1O[C@@H](O)[C@@H](O)[C@@H](O)[C@@H]1O

The same reaction in each source database:
- ModelSEED rxn44144: D-Mannose = beta-D-Mannose
